Text mining of the figure suggests these Homo sapiens genes: FAS, EGFR, KRAS, SRC, CBL, FADD, PTPRA, MTOR, PTEN, ARFGAP1, CASP3, DFFA, DFFB

Caption: Pathway based analysis of high ranking composite score genes reveals key signaling pathways associated with PDAC clinical progression. The diagram depicts putative interactions of highly ranked poor (red) and good (green) prognosis-associated genes from the composite signature in relation to SRC signaling or the PI3K/AKT/mTOR pathway. Genes not highlighted in green or red are implied.
Paper: Integrative Survival-Based Molecular Profiling of Human Pancreatic Cancer. Timothy R. Donahue, et al. Clin Cancer Res. ;18(5):10.1158/1078-0432.CCR-11-1539. PMC3816537, Figure 3
Pathway figure: Pathway based analysis of high ranking composite score genes reveals key signaling pathways associated with PDAC clinical progression
